Reaction: H(+) (MNXM1) + chlordecone (MNXM4521) + NADPH (MNXM738702) = chlordecone alcohol (MNXM4522) + NADP(+) (MNXM5)
Mass and charge balanced.
Compounds:
- H(+) (MNXM1; mnx:PROTON), H, charge 1, SMILES [H+]
- chlordecone (MNXM4521; chebi:16548), C10Cl10O, charge 0, SMILES O=C1C2(Cl)C3(Cl)C4(Cl)C(Cl)(Cl)C5(Cl)C3(Cl)C1(Cl)C5(Cl)C24Cl
- NADPH (MNXM738702; chebi:57783), C21H26N7O17P3, charge -4, SMILES NC(=O)C1=CN([C@@H]2O[C@H](COP(=O)([O-])OP(=O)([O-])OC[C@H]3O[C@@H](N4C=NC5=C4N=CN=C5N)[C@H](OP(=O)([O-])[O-])[C@@H]3O)[C@@H](O)[C@H]2O)C=CC1
- chlordecone alcohol (MNXM4522; chebi:17184), C10H2Cl10O, charge 0, SMILES OC1C2(Cl)C3(Cl)C4(Cl)C(Cl)(Cl)C5(Cl)C3(Cl)C1(Cl)C5(Cl)C24Cl
- NADP(+) (MNXM5; chebi:58349), C21H25N7O17P3, charge -3, SMILES NC(=O)C1=CC=C[N+]([C@@H]2O[C@H](COP(=O)([O-])OP(=O)([O-])OC[C@H]3O[C@@H](N4C=NC5=C4N=CN=C5N)[C@H](OP(=O)([O-])[O-])[C@@H]3O)[C@@H](O)[C@H]2O)=C1

The same reaction in each source database:
- KEGG: Chlordecone alcohol + NADP+ <=> Chlordecone + NADPH + H+
- MetaCyc: NADP+ + chlordecone alcohol = H+ + chlordecone + NADPH
- Rhea: chlordecone alcohol + NADP(+) = chlordecone + NADPH + H(+)
- ModelSEED: NADP + Chlordecone alcohol = NADPH + H+ + Kepone

Names: chlordecone-alcohol:NADP+ 2-oxidoreductase; CDR; R03716; chlordecone reductase
EC numbers: 1.1.1.225 (chlordecone reductase)
Source identifiers: KEGG R03716, MetaCyc CHLORDECONE-REDUCTASE-RXN, Rhea 14401, ModelSEED rxn02637
MetaNetX MNXR108367
